Organism: Homo sapiens

Regulation collected from pathway and interaction resources:
- FOXP3 (Forkhead box protein P3) regulates transcription of [this gene product] [HTRIdb; PMID 20554955]
- Binding partners, no direction known: PHC2 [HPRD, SPIKE; PMID 16169070]

Intercellular roles and location: intracellular, transmembrane

Target: TMEM70
Identifier: Q9BUB7
Protein name: Transmembrane protein 70, mitochondrial